Relations of Homo sapiens TNRC18 in Comparative Toxicogenomics Database, through Pathway Commons
This database curates links between chemicals and genes. Its gene-to-gene pairs are inferred by rule, often only because both genes are linked to the same chemical, so the cited papers may not show a direct effect.

TNRC18 has its expression controlled by NOG [PMID 27188386].
TNRC18 has its state changed by AQP7 [PMID 11972053, 32406909]; AQP9 [PMID 11972053, 19341753, 32406909]; AS3MT [PMID 28537708, 32406909]; CTSL [PMID 23968587, 32406909]; GSTO1 [PMID 16930657, 32406909]; PNP [PMID 12928150, 19248796, 32406909]; SLCO1B1 [PMID 16479312, 32406909].
TNRC18 is affected by 2,2',4,4'-Tetrabromodiphenyl ether [PMID 19095052]; 2,3,7,8-tetrachlorodibenzodioxine [PMID 21570461, 22574217, 26377647]; 4,4'-sulfonyldiphenol [PMID 31601247]; Arsenic [PMID 25304211]; Delta(9)-tetrahydrocannabinol [PMID 29691375]; FR900359 [PMID 37730182]; Nor-9-carboxy-delta9-THC [PMID 30521419]; Resveratrol [PMID 23557933]; Zinc deficiency [PMID 18593933]; acrolein [PMID 32699268, 32845096]; aflatoxin B1 [PMID 30157460]; all-trans-retinoic acid [PMID 33167477]; alpha-pinene [PMID 32699268]; aristolochic acid A [PMID 33212167]; arsenite(3-) [PMID 32406909]; benzo[a]pyrene [PMID 26238291, 30157460]; benzo[a]pyrene diol epoxide I [PMID 20018196]; benzo[e]pyrene [PMID 30157460]; bisphenol A [PMID 31601247]; butanal [PMID 26079696]; caffeine [PMID 35688186]; cisplatin [PMID 27594783]; cyclosporin A [PMID 25562108]; dicrotophos [PMID 28302478]; dorsomorphin [PMID 27188386].
TNRC18 is affected by doxorubicin [PMID 29803840]; formaldehyde [PMID 23649840]; fulvestrant [PMID 31601247]; methapyrilene [PMID 30157460]; methylmercury chloride [PMID 23179753, 26272509, 27188386]; ozone [PMID 32699268, 32845096, 35430440]; paracetamol [PMID 29067470]; pentanal [PMID 26079696]; quercetin [PMID 35688186]; sunitinib [PMID 31533062]; tebuconazole [PMID 30458266]; trichostatin A [PMID 28542535]; urethane [PMID 28818685]; valproic acid [PMID 28001369, 29154799]; volatile organic compound [PMID 32699268].
TNRC18 is in a complex with G3BP1.